Enzyme: 6'''-hydroxyneomycin C oxidase
EC 1.1.3.44
Class: Oxidoreductases > Acting on the CH-OH group of donors > With oxygen as acceptor
Systematic name: 6'''-deamino-6'''-hydroxyneomycin C:oxygen 6'''-oxidoreductase
Also called: neoG (gene name); neoQ (obsolete gene name)

Reaction:
- 6'''-deamino-6'''-hydroxyneomycin C + O2 = 6'''-deamino-6'''-oxoneomycin C + H2O2

Reactions in KEGG:
- 6'''-Deamino-6'''-hydroxyneomycin C + Oxygen <=> 6'''-Deamino-6'''-oxoneomycin C + Hydrogen peroxide (R08902)

Substrates:
- 6'''-deamino-6'''-hydroxyneomycin C; O2

Products:
- 6'''-deamino-6'''-oxoneomycin C; H2O2

Pathways:
- Neomycin, kanamycin and gentamicin biosynthesis (map00524)
- Biosynthesis of secondary metabolites (map01110)

Comment:
- Contains FAD. Involved in the biosynthetic pathway of aminoglycoside antibiotics of the neomycin family. Works in combination with EC 2.6.1.95, neomycin C transaminase, to replace the 6'''-hydroxy group of 6'''-hydroxyneomycin C with an amino group. Also catalyses EC 1.1.3.43, paromamine 6'-oxidase.

Orthologs:
- paromamine 6'-oxidase / 6'''-hydroxyneomycin C oxidase (neoG, neoQ, K20565)

History:
- EC 1.1.3.44 created 2012

References:
- Huang F et al. Elaboration of neosamine rings in the biosynthesis of neomycin and butirosin. Chembiochem 8:283-8 (2007) PMID:17206729
- Clausnitzer D et al. The oxidoreductases LivQ and NeoQ are responsible for the different 6'-modifications in the aminoglycosides lividomycin and neomycin. J Appl Microbiol 111:642-51 (2011) PMID:21689223
